3-hydroxy-L-kynurenine + pyruvate = xanthurenate + L-alanine + H2O
Rhea reaction RHEA:65908

Left side:
- 3-hydroxy-L-kynurenine [3-hydroxy-L-kynurenine zwitterion]: CHEBI:58125; formula C10H12N2O4, charge 0; SMILES Nc1c(O)cccc1C(=O)C[C@H]([NH3+])C(=O)[O-]
- pyruvate: CHEBI:15361; formula C3H3O3, charge -1; SMILES CC(=O)C(=O)[O-]
Right side:
- xanthurenate: CHEBI:71201; formula C10H6NO4, charge -1; SMILES O=C([O-])c1cc(O)c2cccc(O)c2n1
- L-alanine [L-alanine zwitterion]: CHEBI:57972; formula C3H7NO2, charge 0; SMILES C[C@H]([NH3+])C(=O)[O-]
- H2O [water]: CHEBI:15377; formula H2O, charge 0; SMILES O
Reaction SMILES (left to right): NC1=C(O)C=CC=C1C(=O)C[C@H]([NH3+])C(=O)[O-].CC(=O)C(=O)[O-]>>O=C([O-])C1=N/C2=C(O)C=CC=C2/C(O)=C\1.C[C@H]([NH3+])C(=O)[O-].[H]O[H]
Status: approved, chemically balanced.
Comment: Multistep reaction: RHEA:65912 and RHEA:65892

Enzymes curated in Swiss-Prot (2 proteins, 2 organisms):
- Aedes aegypti (Yellowfever mosquito) (Culex aegypti): HKT, 3-hydroxykynurenine transaminase (Q0IG34; experimental; PMID:11880382, PMID:12220660)
- Anopheles gambiae (African malaria mosquito): HKT, 3-hydroxykynurenine transaminase (Q7PRG3; experimental; PMID:16262702)

Literature: PMID:11880382, PMID:16262702
